Pathway: phenylpropanoid biosynthesis
Organism: Stellaria longipes (Longstalk starwort) (Alsine longipes)

Class: Aromatic compound metabolism

Member: Caffeoyl-CoA O-methyltransferase, UniProt Q43161, EC 2.1.1.104
  (E)-caffeoyl-CoA + S-adenosyl-L-methionine = (E)-feruloyl-CoA + S-adenosyl-L-homocysteine + H(+) [RHEA:16925]
  Cofactors: a divalent metal cation
  Function: Methylates caffeoyl-CoA to feruloyl-CoA and 5-hydroxyferuloyl-CoA to sinapoyl-CoA. Plays a role in the synthesis of feruloylated polysaccharides. Involved in the reinforcement of the plant cell wall. Also involved in the responding to wounding or pathogen challenge by the increased formation of cell wall-bound ferulic acid polymers.
